GGH (Homo sapiens): relations recorded in Recon X
The pairs below are inferred automatically from reactions and complexes. Any citations are for those, not for the pair itself.

GGH catalyses a step that precedes the step catalysed by CFAP410 [PMID 1968061, 2867095, 9614206, 11375437]; MARK1 [PMID 1968061, 2867095, 9614206, 11375437]; PFKL [PMID 1968061, 2867095, 9614206, 11375437]; PFKM [PMID 1968061, 2867095, 9614206, 11375437]; PFKP [PMID 1968061, 2867095, 9614206, 11375437]; SLC19A1 [PMID 2867095, 9614206, 11375437, 14770311]; SLC1A1 [PMID 2867095, 9614206, 11375437, 14530974]; SLC1A2 [PMID 2867095, 9614206, 11375437, 14530974]; SLC1A4 [PMID 2867095, 9614206, 11375437, 11824937, 14502423]; SLC1A6 [PMID 2867095, 9614206, 11375437, 14530974]; SLC1A7 [PMID 2867095, 9614206, 11375437, 14530974]; SLC25A20 [PMID 2867095, 9614206, 10823827, 11375437].
GGH controls production of (6S)-5,6,7,8-tetrahydrofolate(2-) [PMID 2867095, 9614206, 11375437]; 10-formyltetrahydrofolate(2-) [PMID 2867095, 9614206, 11375437]; L-glutamate(1-) [PMID 2867095, 9614206, 11375437]; dihydrofolate(2-) [PMID 2867095, 9614206, 11375437].